Smallbone2013 - Yeast metabolic model with modular rate law (BioModels BIOMD0000000472): Valine, leucine and isoleucine biosynthesis
Organism: Saccharomyces cerevisiae S288C
11 reactions.
The model assigns no subsystems; reactions are grouped by the KEGG pathway of their KEGG reaction, so a group may be only a fragment of its pathway.

1. 2-aceto-2-hydroxybutanoate synthase
   2-oxobutanoate + pyruvate ⇌ (S)-2-acetyl-2-hydroxybutanoate + CO2  (cell)

2. dihydroxy-acid dehydratase (2,3-dihydroxy-3-methylbutanoate)
   (R)-2,3-dihydroxy-3-methylbutanoate ⇌ 3-methyl-2-oxobutanoate  (cell)

3. 2-isopropylmalate synthase
   3-methyl-2-oxobutanoate + acetyl-CoA ⇌ 2-isopropylmalate + CoA  (cell)

4. 2-isopropylmalate hydratase
   2-isopropylmalate ⇌ 2-isopropylmaleic acid  (cell)

5. 3-isopropylmalate dehydratase
   2-isopropylmaleic acid ⇌ (2R,3S)-3-isopropylmalate  (cell)

6. 3-isopropylmalate dehydrogenase
   (2R,3S)-3-isopropylmalate + NAD ⇌ (2S)-2-isopropyl-3-oxosuccinate + NADH  (cell)

7. 2-oxo-4-methyl-3-carboxypentanoate decarboxylation
   (2S)-2-isopropyl-3-oxosuccinate ⇌ 4-methyl-2-oxopentanoate + CO2  (cell)

8. leucine transaminase
   4-methyl-2-oxopentanoate + L-glutamate ⇌ 2-oxoglutarate + L-leucine  (cell)

9. isoleucine transaminase
   (S)-3-methyl-2-oxopentanoate + L-glutamate ⇌ 2-oxoglutarate + L-isoleucine  (cell)

10. valine transaminase
   3-methyl-2-oxobutanoate + L-glutamate ⇌ 2-oxoglutarate + L-valine  (cell)

11. dihydroxy-acid dehydratase (2,3-dihydroxy-3-methylpentanoate)
   (2R,3R)-2,3-dihydroxy-3-methylpentanoate ⇌ (S)-3-methyl-2-oxopentanoate  (cell)